Curated chemical-gene interactions, Comparative Toxicogenomics Database (part 12 of 20)
Organism: Mus musculus

- Lycopene inhibits the reaction [the compound results in increased expression of NUP62 mRNA] (PMID 35917956)
- [Streptozocin co-treated with the compound] results in decreased expression of NUPR1 mRNA (PMID 31606821)
- [diethyl phthalate co-treated with the compound co-treated with diisononyl phthalate co-treated with Dibutyl Phthalate co-treated with diisobutyl phthalate co-treated with butylbenzyl phthalate] affects the expression of NXF3 mRNA (PMID 39150890)
- [Streptozocin co-treated with Dietary Fats co-treated with the compound] results in increased expression of NYAP1 mRNA (PMID 33484791)
- [bisphenol A co-treated with the compound co-treated with diethyl phthalate co-treated with diisononyl phthalate co-treated with di-n-octyl phthalate co-treated with Dibutyl Phthalate co-treated with butylbenzyl phthalate co-treated with diisodecyl phthalate] results in decreased expression of OCLN protein (PMID 37364641)
- selenomethylselenocysteine inhibits the reaction [the compound results in decreased expression of OCLN protein] (PMID 39360521)
- [diethyl phthalate co-treated with the compound co-treated with diisononyl phthalate co-treated with Dibutyl Phthalate co-treated with diisobutyl phthalate co-treated with butylbenzyl phthalate] affects the expression of OLFML3 mRNA (PMID 39150890)
- Lycopene inhibits the reaction [the compound results in increased expression of OPA1 mRNA] (PMID 33908429)
- Lycopene inhibits the reaction [the compound results in increased expression of OPA1 protein] (PMID 33908429)
- the compound inhibits the reaction [[Streptozocin co-treated with Dietary Fats] results in increased expression of OPN4 mRNA] (PMID 33484791)
- [diethyl phthalate co-treated with the compound co-treated with diisononyl phthalate co-treated with Dibutyl Phthalate co-treated with diisobutyl phthalate co-treated with butylbenzyl phthalate] affects the expression of OPRL1 mRNA (PMID 39150890)
- [diethyl phthalate co-treated with the compound co-treated with diisononyl phthalate co-treated with Dibutyl Phthalate co-treated with diisobutyl phthalate co-treated with butylbenzyl phthalate] affects the expression of OR5M3B mRNA (PMID 39150890)
- [diethyl phthalate co-treated with the compound co-treated with diisononyl phthalate co-treated with Dibutyl Phthalate co-treated with diisobutyl phthalate co-treated with butylbenzyl phthalate] affects the expression of OR6C69B mRNA (PMID 39150890)
- PPARA protein inhibits the reaction [the compound results in increased expression of ORM1 mRNA] (PMID 19850644)
- the compound affects the reaction [[Streptozocin co-treated with Dietary Fats] results in increased expression of ORM2 mRNA] (PMID 33484791)
- the compound inhibits the reaction [[Streptozocin co-treated with Dietary Fats] results in increased expression of ORM2 mRNA] (PMID 33484791)
- [Tetrachlorodibenzodioxin co-treated with 2,4,5,2',4',5'-hexachlorobiphenyl co-treated with the compound co-treated with bisphenol A] results in increased expression of OSBPL5 mRNA (PMID 28433925)
- PPARA protein promotes the reaction [the compound results in decreased expression of OSGIN1 mRNA] (PMID 19850644)
- [diethyl phthalate co-treated with the compound co-treated with diisononyl phthalate co-treated with Dibutyl Phthalate co-treated with diisobutyl phthalate co-treated with butylbenzyl phthalate] affects the expression of OSGIN2 mRNA (PMID 39150890)
- [the compound co-treated with OVAL protein] results in increased expression of TNF mRNA (PMID 23148021)
- [OVAL protein co-treated with the compound] results in increased expression of SH2D1A mRNA (PMID 31403359)
- [OVAL protein co-treated with the compound] results in increased expression of SH2D1A protein (PMID 31403359)
- [OVAL protein co-treated with the compound] results in increased expression of SLAMF1 mRNA (PMID 31403359)
- [diethyl phthalate co-treated with the compound co-treated with diisononyl phthalate co-treated with Dibutyl Phthalate co-treated with diisobutyl phthalate co-treated with butylbenzyl phthalate] affects the expression of P4HA2 mRNA (PMID 39150890)
- [Streptozocin co-treated with Dietary Fats co-treated with the compound] results in increased expression of PABPC1L mRNA (PMID 33484791)
- [diethyl phthalate co-treated with the compound co-treated with diisononyl phthalate co-treated with Dibutyl Phthalate co-treated with diisobutyl phthalate co-treated with butylbenzyl phthalate] affects the expression of PALMD mRNA (PMID 39150890)
- [diethyl phthalate co-treated with the compound co-treated with diisononyl phthalate co-treated with Dibutyl Phthalate co-treated with diisobutyl phthalate co-treated with butylbenzyl phthalate] affects the expression of PAPSS2 mRNA (PMID 39150890)
- Lycopene inhibits the reaction [the compound results in increased expression of PARK mRNA] (PMID 33908429)
- Lycopene inhibits the reaction [the compound results in increased expression of PARK protein] (PMID 33908429)
- Acetylcysteine inhibits the reaction [the compound results in increased cleavage of PARP1 protein] (PMID 31408635)
- PRDX5 protein inhibits the reaction [the compound results in increased cleavage of PARP1 protein] (PMID 31408635)
- TFEB protein inhibits the reaction [the compound results in increased cleavage of PARP1 protein] (PMID 38488668)
- the compound promotes the reaction [[Streptozocin co-treated with Dietary Fats co-treated with Dietary Sugars] results in decreased expression of PAX8 mRNA] (PMID 32303808)
- [diethyl phthalate co-treated with the compound co-treated with diisononyl phthalate co-treated with Dibutyl Phthalate co-treated with diisobutyl phthalate co-treated with butylbenzyl phthalate] results in increased expression of PBX3 mRNA (PMID 40323316)
- PPARA protein inhibits the reaction [the compound results in decreased expression of PCBP1 mRNA] (PMID 19850644)
- [diethyl phthalate co-treated with the compound co-treated with diisononyl phthalate co-treated with Dibutyl Phthalate co-treated with diisobutyl phthalate co-treated with butylbenzyl phthalate] affects the expression of PCCA mRNA (PMID 39150890)
- PPARA protein promotes the reaction [the compound results in decreased expression of PCDHB11 mRNA] (PMID 19850644)
- [diethyl phthalate co-treated with the compound co-treated with diisononyl phthalate co-treated with Dibutyl Phthalate co-treated with diisobutyl phthalate co-treated with butylbenzyl phthalate] affects the expression of PCDHGA11 mRNA (PMID 39150890)
- [bisphenol A co-treated with the compound co-treated with Dibutyl Phthalate co-treated with butylbenzyl phthalate co-treated with diethyl phthalate co-treated with di-n-octyl phthalate co-treated with diisodecyl phthalate co-treated with diisononyl phthalate] results in increased expression of PCK1 mRNA (PMID 35739755)
- [the compound co-treated with Dietary Fats] results in decreased expression of PCK1 mRNA (PMID 34303773)
- [Tetrachlorodibenzodioxin co-treated with 2,4,5,2',4',5'-hexachlorobiphenyl co-treated with the compound co-treated with bisphenol A] results in increased expression of PCK1 mRNA (PMID 28433925)
- [diethyl phthalate co-treated with the compound co-treated with diisononyl phthalate co-treated with Dibutyl Phthalate co-treated with diisobutyl phthalate co-treated with butylbenzyl phthalate] affects the expression of PCSK1N mRNA (PMID 39150890)
- [diethyl phthalate co-treated with the compound co-treated with diisononyl phthalate co-treated with Dibutyl Phthalate co-treated with diisobutyl phthalate co-treated with butylbenzyl phthalate] affects the expression of PCSK2 mRNA (PMID 39150890)
- [diethyl phthalate co-treated with the compound co-treated with diisononyl phthalate co-treated with Dibutyl Phthalate co-treated with diisobutyl phthalate co-treated with butylbenzyl phthalate] affects the expression of PCSK5 mRNA (PMID 39150890)
- [diethyl phthalate co-treated with the compound co-treated with Dibutyl Phthalate co-treated with diisobutyl phthalate co-treated with diisononyl phthalate co-treated with butylbenzyl phthalate] results in decreased secretion of PCSK9 protein (PMID 38954831)
- PPARA protein promotes the reaction [the compound results in increased expression of PCTP mRNA] (PMID 19850644)
- [diethyl phthalate co-treated with the compound co-treated with diisononyl phthalate co-treated with Dibutyl Phthalate co-treated with diisobutyl phthalate co-treated with butylbenzyl phthalate] affects the expression of PCYT1A mRNA (PMID 39150890)
- PPARA protein inhibits the reaction [the compound results in decreased expression of PDCD10 mRNA] (PMID 19850644)
- PPARA protein inhibits the reaction [the compound results in decreased expression of PDCD5 mRNA] (PMID 19850644)
- PPARA protein inhibits the reaction [the compound results in decreased expression of PDCD6 mRNA] (PMID 19850644)
- [diethyl phthalate co-treated with the compound co-treated with diisononyl phthalate co-treated with Dibutyl Phthalate co-treated with diisobutyl phthalate co-treated with butylbenzyl phthalate] affects the expression of PDE1B mRNA (PMID 39150890)
- [diethyl phthalate co-treated with the compound co-treated with diisononyl phthalate co-treated with Dibutyl Phthalate co-treated with diisobutyl phthalate co-treated with butylbenzyl phthalate] affects the expression of PDE3A mRNA (PMID 39150890)
- PDE3A mRNA promotes the reaction [the compound results in decreased expression of PRKACA protein] (PMID 33234378)
- [diethyl phthalate co-treated with the compound co-treated with diisononyl phthalate co-treated with Dibutyl Phthalate co-treated with diisobutyl phthalate co-treated with butylbenzyl phthalate] affects the expression of PDE3B mRNA (PMID 39150890)
- [diethyl phthalate co-treated with the compound co-treated with diisononyl phthalate co-treated with Dibutyl Phthalate co-treated with diisobutyl phthalate co-treated with butylbenzyl phthalate] affects the expression of PDE4B mRNA (PMID 39150890)
- [diethyl phthalate co-treated with the compound co-treated with diisononyl phthalate co-treated with Dibutyl Phthalate co-treated with diisobutyl phthalate co-treated with butylbenzyl phthalate] affects the expression of PDE4D mRNA (PMID 39150890)
- [Streptozocin co-treated with Dietary Fats co-treated with the compound] results in increased expression of PDE6C mRNA (PMID 33484791)
- [diethyl phthalate co-treated with the compound co-treated with Dibutyl Phthalate co-treated with diisobutyl phthalate co-treated with diisononyl phthalate co-treated with butylbenzyl phthalate] results in increased secretion of PDGFB protein (PMID 38954831)
- [diethyl phthalate co-treated with the compound co-treated with diisononyl phthalate co-treated with Dibutyl Phthalate co-treated with diisobutyl phthalate co-treated with butylbenzyl phthalate] affects the expression of PDGFC mRNA (PMID 39150890)
- the compound inhibits the reaction [[Streptozocin co-treated with Dietary Fats] results in decreased expression of PDGFRL mRNA] (PMID 33484791)
- [Streptozocin co-treated with the compound] results in decreased expression of PDIA2 mRNA (PMID 31606821)
- [the compound co-treated with Dibutyl Phthalate co-treated with butylbenzyl phthalate co-treated with 4-nonylphenol co-treated with 4-tert-octylphenol] results in decreased expression of PDIA3 mRNA (PMID 30698749)
- [bisphenol A co-treated with the compound co-treated with diethyl phthalate co-treated with diisononyl phthalate co-treated with di-n-octyl phthalate co-treated with Dibutyl Phthalate co-treated with butylbenzyl phthalate co-treated with diisodecyl phthalate] results in decreased expression of PDK3 mRNA (PMID 37364641)
- [bisphenol A co-treated with the compound co-treated with diethyl phthalate co-treated with diisononyl phthalate co-treated with di-n-octyl phthalate co-treated with Dibutyl Phthalate co-treated with butylbenzyl phthalate co-treated with diisodecyl phthalate] results in decreased expression of PDK4 mRNA (PMID 37364641)
- [diethyl phthalate co-treated with the compound co-treated with diisononyl phthalate co-treated with Dibutyl Phthalate co-treated with diisobutyl phthalate co-treated with butylbenzyl phthalate] results in increased expression of PDK4 mRNA (PMID 39150890)
- PPARA protein promotes the reaction [the compound results in increased expression of PDK4 mRNA] (PMID 19850644)
- [diethyl phthalate co-treated with the compound co-treated with diisononyl phthalate co-treated with Dibutyl Phthalate co-treated with diisobutyl phthalate co-treated with butylbenzyl phthalate] affects the expression of PDZRN3 mRNA (PMID 39150890)
- [diethyl phthalate co-treated with the compound co-treated with diisononyl phthalate co-treated with Dibutyl Phthalate co-treated with diisobutyl phthalate co-treated with butylbenzyl phthalate] affects the expression of PEG13 mRNA (PMID 39150890)
- [diethyl phthalate co-treated with the compound co-treated with diisononyl phthalate co-treated with Dibutyl Phthalate co-treated with diisobutyl phthalate co-treated with butylbenzyl phthalate] affects the expression of PER1 mRNA (PMID 39150890)
- [Tetrachlorodibenzodioxin co-treated with 2,4,5,2',4',5'-hexachlorobiphenyl co-treated with the compound co-treated with bisphenol A] affects the expression of PER1 mRNA (PMID 32784060)
- [Tetrachlorodibenzodioxin co-treated with 2,4,5,2',4',5'-hexachlorobiphenyl co-treated with the compound co-treated with bisphenol A] results in increased expression of PER1 mRNA (PMID 28433925)
- [Tetrachlorodibenzodioxin co-treated with 2,4,5,2',4',5'-hexachlorobiphenyl co-treated with the compound co-treated with bisphenol A] affects the expression of PER2 mRNA (PMID 32784060)
- [Tetrachlorodibenzodioxin co-treated with 2,4,5,2',4',5'-hexachlorobiphenyl co-treated with the compound co-treated with bisphenol A] results in increased expression of PER2 mRNA (PMID 28433925)
- [Tetrachlorodibenzodioxin co-treated with 2,4,5,2',4',5'-hexachlorobiphenyl co-treated with the compound co-treated with bisphenol A] results in increased expression of PER3 mRNA (PMID 28433925)
- PPARA protein promotes the reaction [the compound results in increased expression of PEX11A mRNA] (PMID 19850644)
- [diethyl phthalate co-treated with the compound co-treated with diisononyl phthalate co-treated with Dibutyl Phthalate co-treated with diisobutyl phthalate co-treated with butylbenzyl phthalate] affects the expression of PEX5L mRNA (PMID 39150890)
- [bisphenol A co-treated with the compound co-treated with diethyl phthalate co-treated with diisononyl phthalate co-treated with di-n-octyl phthalate co-treated with Dibutyl Phthalate co-treated with butylbenzyl phthalate co-treated with diisodecyl phthalate] results in decreased expression of PFKP mRNA (PMID 37364641)
- [diethyl phthalate co-treated with the compound co-treated with diisononyl phthalate co-treated with Dibutyl Phthalate co-treated with diisobutyl phthalate co-treated with butylbenzyl phthalate] affects the expression of PFN2 mRNA (PMID 39150890)
- [bisphenol A co-treated with the compound co-treated with diethyl phthalate co-treated with diisononyl phthalate co-treated with di-n-octyl phthalate co-treated with Dibutyl Phthalate co-treated with butylbenzyl phthalate co-treated with diisodecyl phthalate] results in decreased expression of PGAM1 mRNA (PMID 37364641)
- [the compound co-treated with Dibutyl Phthalate co-treated with butylbenzyl phthalate co-treated with 4-nonylphenol co-treated with 4-tert-octylphenol] results in increased expression of PGAM1 mRNA (PMID 30698749)
- [the compound co-treated with Dibutyl Phthalate co-treated with butylbenzyl phthalate co-treated with 4-nonylphenol co-treated with 4-tert-octylphenol] results in increased expression of PGAM1 protein (PMID 30698749)
- PPARA protein promotes the reaction [the compound results in increased expression of PGAP2 mRNA] (PMID 19850644)
- [Tetrachlorodibenzodioxin co-treated with 2,4,5,2',4',5'-hexachlorobiphenyl co-treated with the compound co-treated with bisphenol A] results in decreased expression of PGD mRNA (PMID 28433925)
- PPARA protein inhibits the reaction [the compound results in decreased expression of PGLS mRNA] (PMID 19850644)
- [the compound co-treated with Dibutyl Phthalate co-treated with butylbenzyl phthalate co-treated with 4-nonylphenol co-treated with 4-tert-octylphenol] results in decreased expression of PGP mRNA (PMID 30698749)
- [Streptozocin co-treated with Dietary Fats co-treated with the compound] results in decreased expression of PHACTR3 mRNA (PMID 33484791)
- [Streptozocin co-treated with the compound] results in decreased expression of PHGDH mRNA (PMID 31606821)
- [diethyl phthalate co-treated with the compound co-treated with diisononyl phthalate co-treated with Dibutyl Phthalate co-treated with diisobutyl phthalate co-treated with butylbenzyl phthalate] affects the expression of PHOSPHO1 mRNA (PMID 39150890)
- PPARA protein promotes the reaction [the compound results in increased expression of PHOSPHO1 mRNA] (PMID 19850644)
- [diethyl phthalate co-treated with the compound co-treated with diisononyl phthalate co-treated with Dibutyl Phthalate co-treated with diisobutyl phthalate co-treated with butylbenzyl phthalate] affects the expression of PHTF1 mRNA (PMID 39150890)
- PPARA protein promotes the reaction [the compound results in increased expression of PI4K2B mRNA] (PMID 19850644)
- PPARA protein promotes the reaction [the compound results in increased expression of PIGP mRNA] (PMID 19850644)
- PPARA protein inhibits the reaction [the compound results in decreased expression of PIGYL mRNA] (PMID 19850644)
- Dibutyl Phthalate promotes the reaction [the compound results in decreased expression of PIK3CG mRNA] (PMID 33091774)
- Dibutyl Phthalate promotes the reaction [the compound results in decreased expression of PIK3CG protein] (PMID 33091774)
- [bisphenol A co-treated with the compound co-treated with Dibutyl Phthalate co-treated with butylbenzyl phthalate co-treated with diethyl phthalate co-treated with di-n-octyl phthalate co-treated with diisodecyl phthalate co-treated with diisononyl phthalate] results in increased expression of PIK3R1 protein (PMID 35739755)
- [bisphenol A co-treated with the compound co-treated with diethyl phthalate co-treated with diisononyl phthalate co-treated with di-n-octyl phthalate co-treated with Dibutyl Phthalate co-treated with butylbenzyl phthalate co-treated with diisodecyl phthalate] results in increased expression of PIK3R1 protein (PMID 37364641)
- the compound promotes the reaction [[Streptozocin co-treated with Dietary Fats] results in decreased phosphorylation of PIK3R1 protein] (PMID 33484791)
- [Tetrachlorodibenzodioxin co-treated with 2,4,5,2',4',5'-hexachlorobiphenyl co-treated with the compound co-treated with bisphenol A] results in increased expression of PIK3R1 mRNA (PMID 28433925)
- Lycopene inhibits the reaction [the compound results in increased expression of PINK1 mRNA] (PMID 33908429, 36583613)
- Lycopene inhibits the reaction [the compound results in increased expression of PINK1 protein] (PMID 33908429, 36583613)
- [Streptozocin co-treated with the compound] results in decreased expression of PITX3 mRNA (PMID 31606821)
- PPARA protein promotes the reaction [the compound results in decreased expression of PKLR mRNA] (PMID 19850644)
- PPARA protein promotes the reaction [the compound results in decreased expression of PKM mRNA] (PMID 19850644)
- [the compound co-treated with Chlorodiphenyl (54% Chlorine)] results in decreased expression of PLA1A mRNA (PMID 23804495)
- [Streptozocin co-treated with the compound] results in decreased expression of PLA2G1B mRNA (PMID 31606821)
- [diethyl phthalate co-treated with the compound co-treated with diisononyl phthalate co-treated with Dibutyl Phthalate co-treated with diisobutyl phthalate co-treated with butylbenzyl phthalate] affects the expression of PLAU mRNA (PMID 39150890)
- [Streptozocin co-treated with Dietary Fats co-treated with the compound] results in decreased expression of PLCH1 mRNA (PMID 33484791)
- [Streptozocin co-treated with the compound] results in decreased expression of PLCH1 mRNA (PMID 31606821)
- [Streptozocin co-treated with the compound] results in decreased expression of PLCH2 mRNA (PMID 31606821)
- [diethyl phthalate co-treated with the compound co-treated with diisononyl phthalate co-treated with Dibutyl Phthalate co-treated with diisobutyl phthalate co-treated with butylbenzyl phthalate] affects the expression of PLCL2 mRNA (PMID 39150890)
- PPARA protein promotes the reaction [the compound results in increased expression of PLEKHB1 mRNA] (PMID 19850644)
- [diethyl phthalate co-treated with Dibutyl Phthalate co-treated with diisobutyl phthalate co-treated with the compound co-treated with butylbenzyl phthalate co-treated with diisononyl phthalate] results in increased expression of PLIN1 mRNA (PMID 37021957)
- [diethyl phthalate co-treated with the compound co-treated with diisononyl phthalate co-treated with Dibutyl Phthalate co-treated with diisobutyl phthalate co-treated with butylbenzyl phthalate] results in increased expression of PLIN1 mRNA (PMID 39150890)
- [the compound results in increased abundance of mono-(2-ethylhexyl)phthalate] which results in increased expression of PLIN2 mRNA (PMID 38730545)
- [diethyl phthalate co-treated with the compound co-treated with diisononyl phthalate co-treated with Dibutyl Phthalate co-treated with diisobutyl phthalate co-treated with butylbenzyl phthalate] affects the expression of PLIN2 mRNA (PMID 39150890)
- Ethanol promotes the reaction [the compound results in increased expression of PLIN2 mRNA] (PMID 32325186)
- [Tetrachlorodibenzodioxin co-treated with 2,4,5,2',4',5'-hexachlorobiphenyl co-treated with the compound co-treated with bisphenol A] results in increased expression of PLIN4 mRNA (PMID 28433925)
- [diethyl phthalate co-treated with the compound co-treated with diisononyl phthalate co-treated with Dibutyl Phthalate co-treated with diisobutyl phthalate co-treated with butylbenzyl phthalate] affects the expression of PLIN5 mRNA (PMID 39150890)
- [diethyl phthalate co-treated with the compound co-treated with diisononyl phthalate co-treated with Dibutyl Phthalate co-treated with diisobutyl phthalate co-treated with butylbenzyl phthalate] affects the expression of PLPP3 mRNA (PMID 39150890)
- [diethyl phthalate co-treated with the compound co-treated with diisononyl phthalate co-treated with Dibutyl Phthalate co-treated with diisobutyl phthalate co-treated with butylbenzyl phthalate] affects the expression of PLPP7 mRNA (PMID 39150890)
- [diethyl phthalate co-treated with the compound co-treated with diisononyl phthalate co-treated with Dibutyl Phthalate co-treated with diisobutyl phthalate co-treated with butylbenzyl phthalate] results in increased expression of PLTP mRNA (PMID 39150890)
- PPARA protein promotes the reaction [the compound results in increased expression of PLTP mRNA] (PMID 19850644)
- [Tetrachlorodibenzodioxin co-treated with 2,4,5,2',4',5'-hexachlorobiphenyl co-treated with the compound co-treated with bisphenol A] results in decreased expression of PLTP mRNA (PMID 28433925)
- PPARA protein promotes the reaction [the compound results in decreased expression of PLXNA2 mRNA] (PMID 19850644)
- [diethyl phthalate co-treated with the compound co-treated with diisononyl phthalate co-treated with Dibutyl Phthalate co-treated with diisobutyl phthalate co-treated with butylbenzyl phthalate] affects the expression of PLXNC1 mRNA (PMID 39150890)
- [Tetrachlorodibenzodioxin co-treated with 2,4,5,2',4',5'-hexachlorobiphenyl co-treated with the compound co-treated with bisphenol A] results in decreased expression of PML mRNA (PMID 28433925)
- PPARA protein promotes the reaction [the compound results in increased expression of PMVK mRNA] (PMID 19850644)
- [Tetrachlorodibenzodioxin co-treated with 2,4,5,2',4',5'-hexachlorobiphenyl co-treated with the compound co-treated with bisphenol A] results in decreased expression of PMVK mRNA (PMID 28433925)
- PPARA protein inhibits the reaction [the compound results in increased expression of PNKD mRNA] (PMID 19850644)
- [Streptozocin co-treated with the compound] results in decreased expression of PNLIP mRNA (PMID 31606821)
- [Streptozocin co-treated with the compound] results in decreased expression of PNLIPRP1 mRNA (PMID 31606821)
- [Streptozocin co-treated with the compound] results in decreased expression of PNLIPRP2 mRNA (PMID 31606821)
- [Dietary Sucrose co-treated with Dietary Fats co-treated with bisphenol A co-treated with the compound co-treated with Tetrachlorodibenzodioxin co-treated with 2,4,5,2',4',5'-hexachlorobiphenyl] results in decreased expression of PNPLA2 mRNA (PMID 30722647)
- [Tetrachlorodibenzodioxin co-treated with 2,4,5,2',4',5'-hexachlorobiphenyl co-treated with the compound co-treated with bisphenol A] results in increased expression of PNPLA2 mRNA (PMID 28433925)
- PPARA protein promotes the reaction [the compound results in increased expression of PNPO mRNA] (PMID 19850644)
- PPARA protein inhibits the reaction [the compound results in increased expression of PNRC1 mRNA] (PMID 19850644)
- PPARA protein promotes the reaction [the compound results in increased expression of POLD2 mRNA] (PMID 19850644)
- PPARA protein inhibits the reaction [the compound results in decreased expression of POLE4 mRNA] (PMID 19850644)
- PPARA protein inhibits the reaction [the compound results in decreased expression of POLR2K mRNA] (PMID 19850644)
- PPARA protein promotes the reaction [the compound results in increased expression of POMP mRNA] (PMID 19850644)
- PPARA protein promotes the reaction [the compound results in increased expression of POR mRNA] (PMID 19850644)
- [Tetrachlorodibenzodioxin co-treated with 2,4,5,2',4',5'-hexachlorobiphenyl co-treated with the compound co-treated with bisphenol A] results in increased expression of POR mRNA (PMID 28433925)
- PPARA protein promotes the reaction [the compound results in decreased expression of POU2F1 mRNA] (PMID 19850644)
- [bisphenol A co-treated with Tetrachlorodibenzodioxin co-treated with 2,4,5,2',4',5'-hexachlorobiphenyl co-treated with the compound] affects the reaction [[Dietary Fats co-treated with Sucrose] affects the expression of PPARA mRNA] (PMID 25909471)
- [Dietary Fats co-treated with the compound] results in increased expression of PPARA mRNA (PMID 38199361)
- the compound binds to and results in increased activity of PPARA protein (PMID 15919853)
- the compound inhibits the reaction [PPARA protein affects the abundance of alpha-Linolenic Acid] (PMID 23619606)
- the compound inhibits the reaction [PPARA protein affects the abundance of Linoleic Acid] (PMID 23619606)
- the compound inhibits the reaction [PPARA protein affects the abundance of Oleic Acid] (PMID 23619606)
- the compound inhibits the reaction [PPARA protein affects the abundance of Palmitic Acid] (PMID 23619606)
- [diethyl phthalate co-treated with the compound co-treated with Dibutyl Phthalate co-treated with diisononyl phthalate co-treated with diisobutyl phthalate co-treated with butylbenzyl phthalate] results in decreased expression of PPARA mRNA (PMID 28013214)
- GW 6471 inhibits the reaction [the compound results in increased expression of PPARA protein] (PMID 37979351)
- PPARA protein affects the reaction [the compound affects the abundance of Ubiquinone] (PMID 10731415)
- PPARA protein inhibits the reaction [the compound results in decreased expression of PSMA2 mRNA] (PMID 19850644)
- PPARA protein inhibits the reaction [the compound results in decreased expression of REN1 mRNA] (PMID 19850644)
- PPARA protein inhibits the reaction [the compound results in decreased expression of ROMO1 mRNA] (PMID 19850644)
- PPARA protein inhibits the reaction [the compound results in decreased expression of RPL12 mRNA] (PMID 19850644)
- PPARA protein inhibits the reaction [the compound results in decreased expression of RPL22L1 mRNA] (PMID 19850644)
- PPARA protein inhibits the reaction [the compound results in decreased expression of RPL31 mRNA] (PMID 19850644)
- PPARA protein inhibits the reaction [the compound results in decreased expression of RPRL1 mRNA] (PMID 19850644)
- PPARA protein inhibits the reaction [the compound results in decreased expression of RPRL2 mRNA] (PMID 19850644)
- PPARA protein inhibits the reaction [the compound results in decreased expression of RPS13 mRNA] (PMID 19850644)
- PPARA protein inhibits the reaction [the compound results in decreased expression of RPS19 mRNA] (PMID 19850644)
- PPARA protein inhibits the reaction [the compound results in decreased expression of RPS23 mRNA] (PMID 19850644)
- PPARA protein inhibits the reaction [the compound results in decreased expression of RPS25 mRNA] (PMID 19850644)
- PPARA protein inhibits the reaction [the compound results in decreased expression of RPS27A mRNA] (PMID 19850644)
- PPARA protein inhibits the reaction [the compound results in decreased expression of RPS28 mRNA] (PMID 19850644)
- PPARA protein inhibits the reaction [the compound results in decreased expression of RPS4X mRNA] (PMID 19850644)
- PPARA protein inhibits the reaction [the compound results in decreased expression of SEC61G mRNA] (PMID 19850644)
- PPARA protein inhibits the reaction [the compound results in decreased expression of SERF2 mRNA] (PMID 19850644)
- PPARA protein inhibits the reaction [the compound results in decreased expression of SERP1 mRNA] (PMID 19850644)
- PPARA protein inhibits the reaction [the compound results in decreased expression of SNORD22 mRNA] (PMID 19850644)
- PPARA protein inhibits the reaction [the compound results in decreased expression of SNRPE mRNA] (PMID 19850644)
- PPARA protein inhibits the reaction [the compound results in decreased expression of SNRPF mRNA] (PMID 19850644)
- PPARA protein inhibits the reaction [the compound results in decreased expression of SULT1E1 mRNA] (PMID 19850644)

Compound: Diethylhexyl Phthalate (MeSH D004051)
